CYP1A2 (Homo sapiens): relations recorded in Comparative Toxicogenomics Database (part 2 of 2)
This database curates links between chemicals and genes. Its gene-to-gene pairs are inferred by rule, often only because both genes are linked to the same chemical, so the cited papers may not show a direct effect.

CYP1A2 controls consumption of veliparib [PMID 21436403]; warfarin [PMID 14676821, 15280511]; zearalenone [PMID 19931366].
CYP1A2 controls expression of CYP1A1 [PMID 29180065]; H2AX [PMID 33727136]; HBG2; IL1B [PMID 15576237]; NQO1 [PMID 29180065].
CYP1A2 controls production of (2-hydroxyphenyl)acetic acid [PMID 34334558]; 1,1,1-Trichloro-2-(4-hydroxyphenyl)-2-(4-methoxyphenyl)ethane [PMID 9733665]; 1,3,7-trimethyluric acid [PMID 31132250]; 1,4-naphthoquinone [PMID 16243959]; 1,7-dimethylxanthine [PMID 1302044, 8553685, 19215233, 31132250]; 1-methyl-7H-xanthine [PMID 19215233]; 1-naphthol [PMID 16243959]; 2-hydroxy-17beta-estradiol [PMID 9380738, 16790556]; 2-hydroxychrysophanol [PMID 29698620]; 2-naphthol [PMID 16243959]; 4-(methylsulfinyl)phenol [PMID 27665777]; 9-phenanthrol [PMID 27137136]; Clozapine N-oxide [PMID 18809730, 27320963]; N-acetyl-1,4-benzoquinone imine [PMID 24552538, 24661219]; N-desmethylclozapine [PMID 18809730]; N-hydroxy-PhIP [PMID 16167840, 17279779, 17909072, 20192249]; aconitine; aflatoxin B1 exo-8,9-epoxide [PMID 8975785, 16385575, 20707407]; aflatoxin M1 [PMID 7766804, 20707407, 36442682]; amitriptylinoxide [PMID 27320963]; amphetamine [PMID 15294457]; aristolochic acid A [PMID 22086975]; baicalein [PMID 19666078]; catechols [PMID 19931366]; diosmetin [PMID 33727136].
CYP1A2 controls production of genistein [PMID 12814970]; glutathione [PMID 31102647]; hydrogen peroxide [PMID 25061110]; imipramine oxide [PMID 27320963]; methylglyoxal [PMID 33253783]; paracetamol [PMID 12401345, 15155557, 17097115, 19135037, 21915887, 23850985 and 6 more]; perhexiline [PMID 36083301]; sterigmatocystin [PMID 20929267]; theobromine [PMID 1302044, 31132250]; theophylline [PMID 1302044, 31132250]; trans-1,2-dihydronaphthalene-1,2-diol [PMID 16243959]; umbelliferone [PMID 34334558].
CYP1A2 has its expression controlled by AHR [PMID 14729655, 19536146, 20171196, 20619336, 20816883, 27535091 and 4 more]; AR [PMID 23603339]; CYP2B6 [PMID 15272053]; ESR2 [PMID 20404318]; IFNG [PMID 36368423]; NCOA6 [PMID 15764585]; PPARA [PMID 19710929]; PPARG [PMID 16197558]; TGFB1 [PMID 35366062].
CYP1A2 has its state changed by ABCB1 [PMID 10620351, 15112361]; ALPP [PMID 1495895, 27966929]; CYP17A1 [PMID 21427057, 27966929]; CYP19A1 [PMID 12568797, 16030167, 16054388, 27966929]; CYP1A1 [PMID 16243959, 32278787]; CYP1B1 [PMID 16243959, 32278787]; CYP2A13 [PMID 27137136, 32278787]; CYP2A6 [PMID 16243959, 27137136, 32278787]; CYP2B6 [PMID 16243959, 32278787]; CYP2C19 [PMID 16243959, 32278787]; CYP2C8 [PMID 16243959, 32278787]; CYP2C9 [PMID 16243959, 32278787]; CYP2D6 [PMID 16243959, 32278787]; CYP2E1 [PMID 16243959, 32278787]; CYP3A4 [PMID 16243959, 32278787]; CYP3A5 [PMID 16243959, 32278787]; CYP3A7 [PMID 15985487, 16243959, 27966929, 32278787]; FSHB [PMID 15070871, 27966929]; HSD17B1 [PMID 16054388, 27966929]; HSD17B2 [PMID 16054388, 18855374, 27966929]; HSD17B4 [PMID 16054388, 27966929]; HSD17B7 [PMID 16054388, 27966929]; IGF2 [PMID 24055520, 27966929]; IL6 [PMID 27966929]; SLC22A1 [PMID 10620351, 24947867].
CYP1A2 has its state changed by SLCO1A2 [PMID 10620351, 24947867]; SLCO1B1 [PMID 10620351, 24947867]; SLCO1B3 [PMID 10620351, 24947867]; SLCO2A1 [PMID 10620351, 24947867]; SLCO2B1 [PMID 10620351, 24947867]; SLCO5A1 [PMID 10620351, 24947867]; STS [PMID 16054388, 27966929]; TNF [PMID 16030167, 27966929].
CYP1A2 is affected by (+)-artemisinin [PMID 11124226]; (-)-cotinine [PMID 15916432, 16203240]; (-)-maackiain [PMID 29753067]; (-)-trans-epsilon-viniferin [PMID 12818727]; (E,E)-germacrone [PMID 23850985]; (S)-naringenin [PMID 21053930, 29753067]; 1,1,1-Trichloro-2-(o-chlorophenyl)-2-(p-chlorophenyl)ethane [PMID 21924250]; 1,2-dimethylnaphthalene [PMID 15916432]; 1,4-dimethylnaphthalene [PMID 15916432]; 1,4-naphthoquinone [PMID 18602459]; 1,6-dimethylnaphthalene [PMID 15916432]; 1-(1,3-benzodioxol-5-yl)-4,4-dimethyl-1-penten-3-ol [PMID 16022579]; 1-benzofuran [PMID 15916432]; 1-hydroxyanthraquinone [PMID 33438235]; 1-methyl-7H-xanthine [PMID 11465391]; 1-methylnaphthalene [PMID 15916432]; 1-naphthol [PMID 15916432]; 1-naphthyl isothiocyanate [PMID 27344345]; 1-nitropyrene [PMID 18493746]; 17alpha-ethynylestradiol [PMID 16198659, 16291717, 18816299]; 17beta-estradiol [PMID 19619570, 20404318, 28357125, 31119341, 32145629]; 2,2',4,4',5,5'-hexachlorobiphenyl [PMID 15743714, 16835634]; 2,2',5,5'-tetrachlorobiphenyl [PMID 21703328]; 2,3',4,4',5-Pentachlorobiphenyl [PMID 15659567, 18493746]; 2,3,3',4,4',5-Hexachlorobiphenyl [PMID 15659567, 18493746].
CYP1A2 is affected by 2,3,4,7,8-Pentachlorodibenzofuran [PMID 17160103, 19041884, 20705892, 21724226, 23674508, 24713691]; 2,3,7,8-Tetrachlorodibenzofuran [PMID 19041884, 20702594, 20705892, 21724226, 24713691, 25768209 and 1 more]; 2,3,7,8-tetrachlorodibenzodioxine [PMID 1313028, 1596902, 2315923, 2505256, 2512931, 3785172 and 156 more]; 2,3-dihydrobenzofuran [PMID 15916432]; 2,4-dinitrophenol [PMID 18493746]; 2,6-dimethylnaphthalene [PMID 15916432]; 2-Amino-3-methyl-9H-pyrido[2,3-b]indole [PMID 8902619, 27644595]; 2-Amino-9H-pyrido[2,3-b]indole [PMID 27644595]; 2-Methoxynaphthalene [PMID 15916432]; 2-benzoxazolinone [PMID 15916432]; 2-chlorobiphenyl [PMID 15916432]; 2-methyl-1H-indole [PMID 31201936]; 2-methyl-6-(phenylethynyl)pyridine [PMID 15193955]; 2-methylnaphthalene [PMID 15916432]; 2-naphthol [PMID 15916432]; 3,3',4,4',5-pentachlorobiphenyl [PMID 15659567, 16049271, 19692669, 20702594, 20959002, 21335049 and 9 more]; 3,3',4,4'-tetrachlorobiphenyl [PMID 31733235]; 3,3',5-triiodo-L-thyronine [PMID 28478156]; 3,3'-diindolylmethane [PMID 8384853, 15672752, 19770484]; 3,4,5,3',4',5'-Hexachlorobiphenyl [PMID 15659567]; 3,4,8-Trimethyl-1H,2H,3H-imidazo[4,5-F]quinoxalin-2-imine [PMID 23810796]; 3,4-dichloroaniline [PMID 21784029]; 3,4-methylenedioxymethamphetamine [PMID 24211539]; 3-Methylchrysene [PMID 31087746]; 3-Nitrofluoranthene [PMID 12107646].
CYP1A2 is affected by 3-isobutyl-1-methyl-7H-xanthine [PMID 11465391]; 3-methyl-3H-imidazo[4,5-f]quinolin-2-amine [PMID 27644595, 31542801]; 3-methylcholanthrene [PMID 1617633, 3785172, 4054433, 6749129, 7238523, 7493548 and 51 more]; 3-methylquinoline [PMID 15916432]; 3-phenoxybenzoic acid; 4,4'-sulfonyldiphenol [PMID 33312107]; 4-Methylchrysene [PMID 31087746]; 4-chlorobiphenyl [PMID 15916432]; 4-phenoxyphenol; 5,7-dihydroxy-4'-methoxyflavone [PMID 21053930, 32738202]; 5-Hydroxyflavone [PMID 21053930]; 5-Methylchrysene [PMID 31087746]; 5-aza-2'-deoxycytidine [PMID 19274061, 28357125, 30503582]; 5-azacytidine [PMID 12927368]; 5-methyltryptamine [PMID 26599973]; 6-Methylchrysene [PMID 31087746]; 6-Nitrobenzo[a]pyrene [PMID 12107646]; 6-Nitrochrysene [PMID 12107646]; 6-bromoindirubin-3'-oxime [PMID 26259606]; 6-chrysenamine [PMID 12107646]; 7,12-dimethyltetraphene [PMID 16054776, 17183067, 19276279, 22044346, 25110319]; 7-Nitrobenz[a]anthracene [PMID 12107646]; 7-hydroxyflavone [PMID 21053930, 29753067]; Aflatoxin G1 [PMID 36997055]; Aloe emodin [PMID 27633141, 33438235].
CYP1A2 is affected by Aranidipine [PMID 10805063]; Aroclor 1254 [PMID 8471063, 11163329, 16049271, 16934159, 17851650, 18178546 and 1 more]; Arsenic Trioxide [PMID 35872050]; Artemisin [PMID 16261361]; Avasimibe [PMID 15333513]; Benzo[b]fluorene [PMID 17253728]; Benzo[k]fluoranthene [PMID 11162773, 11370663, 17253728]; CGP 52608 [PMID 28238834]; CH-223191 [PMID 30458266, 36368423]; CHIR 99021 [PMID 26259606, 34403729]; Carnosol [PMID 34592323]; Cryptotanshinone [PMID 21262253]; Dibenz[a,c]anthracene [PMID 17253728]; Dihydrotanshinone I [PMID 21262253]; Dioxins [PMID 15977188, 23419638, 31201936]; Eicosapentaenoic Acid [PMID 16978661]; Frangulin A [PMID 33438235]; Frangulin B [PMID 33438235]; Furafylline [PMID 8020169, 8558417, 9202738, 9305587, 10215755, 12467917 and 27 more]; GW 3965 [PMID 23041609]; Glu-P-2 [PMID 27644595]; Icaritin [PMID 29753067]; Indeno[1,2,3-cd]pyrene [PMID 17253728]; Isoxanthohumol [PMID 15672752]; Isradipine [PMID 27732883].
CYP1A2 is affected by Licochalcone A [PMID 26100226]; Luteolin 7-methyl ether [PMID 34843882]; MeIQ; MeIQx [PMID 12079509, 14965361, 20307560, 20816883, 22138251, 23681119 and 2 more]; Meclizine [PMID 15272053]; Mitragynine [PMID 23274770]; N(alpha)-methyl-L-tryptophan [PMID 31054353]; N,N-diethyl-m-toluamide [PMID 19326769, 27091632]; N,N-diisopropyltryptamine [PMID 26599973]; NADP [PMID 7946932, 11714871, 33728909]; Nicotine [PMID 11849738, 15916432]; Nisoldipine [PMID 10805063]; Nonylphenol [PMID 34974051]; O-methyleugenol [PMID 32234424]; Olivacine [PMID 14709624]; Omeprazole [PMID 9152597, 9744552, 12040753, 12623754, 12841937, 15681896 and 20 more]; Pentoxifylline [PMID 11465391]; PhIP [PMID 8020169, 8902619, 12706856, 20307560, 20816883, 22138251 and 5 more]; Resveratrol [PMID 10496959, 11714871, 16544949, 17959153, 18420780, 19376845 and 6 more]; Rhein [PMID 27633141, 33438235]; Rosiglitazone [PMID 25572481, 25596134]; Rutecarpine; Salinomycin [PMID 34806536]; Shikonin [PMID 28941798]; Tanshinone I [PMID 21262253].
CYP1A2 is affected by Thioctic Acid [PMID 24120545]; acridines [PMID 16120190]; actinomycin D [PMID 21262253]; aflatoxin B1 [PMID 19770486, 21994236, 26260870, 27153756, 29327633, 32234424 and 1 more]; albendazole [PMID 12451431]; alizarin [PMID 12379470, 33438235]; all-trans-retinoic acid [PMID 7697808, 16882163, 16985168]; allocryptopine [PMID 21419197]; alpha-linolenic acid [PMID 16978661]; alpha-methyltryptamine [PMID 26599973]; alpha-naphthoflavone [PMID 9305587, 10828259, 15306208, 15507517, 15766918, 15860655 and 13 more]; aminoquinoline [PMID 18493746, 18563832]; amiodarone [PMID 16449812, 26599973]; amitriptyline [PMID 18359012]; amodiaquine [PMID 11124226]; andrographolide [PMID 19041297]; anthra[1,9-cd]pyrazol-6(2H)-one [PMID 17959153]; anthracene [PMID 8001243, 19362136]; anthracene-1,8,9-triol [PMID 33438235]; anthraquinone [PMID 33438235]; apigenin [PMID 20806393, 21053930, 29753067]; arachidonic acid [PMID 16978661]; artenimol [PMID 11124226]; asenapine [PMID 32941854]; atazanavir sulfate [PMID 33819548].
CYP1A2 is affected by atovaquone [PMID 11124226]; atrazine [PMID 9711812, 22310298, 26775023]; azoxystrobin [PMID 21784029]; baicalein [PMID 21053930, 29753067]; baicalin [PMID 26204831]; benidipine [PMID 27732883]; benzo[a]pyrene [PMID 1849469, 8902619, 10496959, 11162773, 11171528, 11356909 and 48 more]; benzo[b]fluoranthene [PMID 11162773, 12117779, 16269432, 17253728, 17690111, 18711122 and 1 more]; benzofurans [PMID 15659567]; beta-carotene [PMID 16970932]; beta-naphthoflavone [PMID 2208584, 3038308, 8419313, 8902619, 10463385, 10923861 and 48 more]; bicalutamide [PMID 23603339]; binimetinib [PMID 33728909]; biochanin A [PMID 26278343]; biphenyl [PMID 15916432]; biphenyl-2-ol; bisphenol A [PMID 33312107]; bisphenol F [PMID 33312107]; butyric acid [PMID 30439556]; cadmium dichloride [PMID 11162773]; caffeine [PMID 11465391, 18420780, 24211539]; cannabidiol [PMID 24667653]; capsaicin [PMID 22375877]; carbamazepine [PMID 17112801]; carbaryl [PMID 16790556].
CYP1A2 is affected by carbendazim [PMID 21784029]; caryophyllene [PMID 29074051]; caryophyllene oxide [PMID 29074051]; celecoxib [PMID 18816299]; chenodeoxycholic acid [PMID 27174168, 33819548]; chloroquine [PMID 7946932]; chlorpromazine [PMID 18493746, 27344345]; chlorpyrifos [PMID 16190164, 16790556, 19326769, 20183062, 21784029, 22310298 and 2 more]; chromium(6+) [PMID 36368423]; chrysazin [PMID 33438235]; chrysene [PMID 12107646, 17253728, 31087746]; chrysin [PMID 20806393, 21053930]; chrysoeriol [PMID 20553787]; chrysophanol [PMID 27633141, 33438235]; ciglitazone [PMID 16197558]; cimetidine [PMID 7946932, 19909766, 31863871]; ciprofloxacin [PMID 11145498, 15592331, 16556082, 18816299]; cisplatin [PMID 18493746]; clarithromycin [PMID 11408986]; clodronic acid [PMID 25596134]; clothianidin [PMID 32201337]; clozapine [PMID 18493746]; copper(II) sulfate [PMID 19549813]; corticosterone [PMID 35301062]; curcumin [PMID 15841493].
CYP1A2 is affected by cyclodextrin [PMID 15665498]; cyclosporin A [PMID 33819548]; cyhalothrin [PMID 22310298, 29727961]; cylindrospermopsin [PMID 21607682]; cyproconazole [PMID 22334560, 25656644, 29995386, 33150952]; dabrafenib [PMID 34780725]; dantrolene [PMID 18493746]; decabromodiphenyl ether [PMID 18495385, 19270788, 32679240]; dehydroepiandrosterone [PMID 23603339]; deoxycholic acid [PMID 33819548]; desogestrel [PMID 18816299]; dexamethasone [PMID 17690134, 19022236]; diarylheptanoid [PMID 23850985]; diazinon [PMID 21784029]; dibenz[a,h]anthracene [PMID 11162773, 16269432, 17253728, 17690111, 18711122, 19362136]; dibenzo[a,l]pyrene [PMID 16269432, 17690111, 18711122]; dibenzofuran [PMID 26032510]; diclofenac [PMID 21784029, 28960974]; dicrotophos [PMID 28302478]; diethyldithiocarbamic acid [PMID 18493746]; difenoconazole [PMID 33575850, 34425431]; diflubenzuron; diglyceride [PMID 15966743]; dihydrocapsaicin [PMID 22375877]; dimethyl sulfoxide [PMID 12843640, 18347083, 30262279, 35366062].
CYP1A2 is affected by diosmetin [PMID 28867436]; dioxygen [PMID 19695866, 26845733, 33811995]; diuron [PMID 21784029, 22310298]; docosahexaenoic acid [PMID 16978661]; doxorubicin [PMID 18493746]; ellipticine [PMID 18493746]; emodin [PMID 22185593, 27633141, 33438235]; enfuvirtide [PMID 15656696]; enilconazole [PMID 32201337]; enoxacin [PMID 7946932, 15905806]; estrone; ethambutol [PMID 24910189]; ethanol [PMID 23273579, 35301062]; ethylisopropylamiloride [PMID 15081870]; etodolac [PMID 18816299]; etoposide [PMID 31542801]; etoricoxib [PMID 18816299]; farnesol [PMID 30611723]; farrerol [PMID 29753067]; felodipine [PMID 27732883]; fenitrothion [PMID 20183062, 22310298, 22634058, 34802538]; fenvalerate [PMID 22310298]; ferulic acid [PMID 15841493]; fipronil [PMID 27091632]; flavanone [PMID 21053930].
CYP1A2 is affected by flavone [PMID 17090139, 19563207, 21053930]; flavonol [PMID 21053930, 29753067]; fludioxonil [PMID 33575850]; fluoranthene [PMID 12107646, 21784029]; fluvoxamine [PMID 9029748, 9812137, 9864083, 11145498, 11763009, 15545309 and 5 more]; fonofos [PMID 16790556]; formononetin [PMID 26278343]; galangin [PMID 17090139, 20806393, 21053930]; gamma-decalactone [PMID 15916432]; gamma-valerolactone [PMID 15916432]; gemfibrozil [PMID 26599973]; genistein [PMID 20806393, 21053930, 29753067]; gestodene [PMID 9305587, 16198659]; glutathione [PMID 26091900]; glycochenodeoxycholic acid [PMID 33819548]; glycocholic acid [PMID 33819548]; glycodeoxycholic acid [PMID 33819548]; griseofulvin [PMID 9029748]; halocarban [PMID 21784029]; hesperetin [PMID 29753067]; hydralazine [PMID 18493746]; hydrogen peroxide [PMID 36368423]; ibuprofen [PMID 25596134]; ifosfamide [PMID 25596134]; imipramine [PMID 11714871].
CYP1A2 is affected by indane [PMID 15916432]; indirubin [PMID 15056799]; indole-3-methanol [PMID 28357125]; indolin-2-one [PMID 36368423]; indoxyl sulfate [PMID 20000589]; irilone [PMID 29753067]; isoliquiritigenin [PMID 25110319, 29753067]; isoprenaline [PMID 18493746]; isoproturon [PMID 22310298]; kaempferol [PMID 18421621, 19034627, 20806393, 21053930, 21256954, 29753067]; ketoconazole [PMID 7986207, 9305587, 12814958, 15618748, 15879494, 15916432 and 3 more]; lansoprazole [PMID 8169844, 9152597, 9744552, 12623754, 14550749, 25626140]; lead nitrate [PMID 11162773]; leflunomide [PMID 24136188, 28988120]; linoleic acid [PMID 16978661]; luteolin [PMID 29753067, 33727136]; malathion [PMID 22310298]; mangiferin [PMID 18053976, 22815239]; mebendazole [PMID 12841937]; mefenamic acid [PMID 18816299]; melatonin [PMID 19919601]; melphalan [PMID 18493746]; menadione [PMID 18493746]; mercury dichloride [PMID 11162773, 37172713]; metformin [PMID 19022234].
CYP1A2 is affected by methotrexate [PMID 18493746]; methoxsalen [PMID 8819299, 12814958, 15879494, 18420780]; methoxychlor [PMID 21252393, 21924250]; metolachlor [PMID 10813365]; mifepristone [PMID 17690134, 19022236]; myclobutanil [PMID 19409404, 29957933, 32268158]; mycophenolic acid [PMID 25929522]; myricetin [PMID 29753067]; myristicin [PMID 26091900]; naphthalene [PMID 15916432, 16790556, 19563207]; naringin [PMID 21053930]; nefazodone [PMID 33819548]; nicardipine [PMID 15863898, 20067464]; nickel atom [PMID 24768652]; nickel dichloride [PMID 21784029]; niclosamide [PMID 11124226, 28284560]; nifedipine [PMID 10805063, 18420780]; nitrofurantoin [PMID 18493746]; norgestimate [PMID 16291717]; nortriptyline [PMID 18359012]; obeticholic acid [PMID 27939613, 35267068]; ochratoxin A [PMID 21834667, 30291945]; ofloxacin [PMID 11408986]; okanin [PMID 29753067]; oleanolic acid [PMID 15043991].
CYP1A2 is affected by oleic acid [PMID 30611723]; oltipraz [PMID 10775323]; organophosphorus compound [PMID 15922009]; organoselenium compound; orphenadrine [PMID 9241656]; ozone [PMID 19536146]; p-Coumaric acid [PMID 15841493]; p-coumaric acid [PMID 15841493]; paclitaxel [PMID 19909766]; papaverine [PMID 18493746]; paracetamol [PMID 12958197, 12969438, 14978233, 15576447, 16141365, 16611625 and 3 more]; parathion [PMID 26196221]; pedalitin [PMID 29753067]; pelargonidin [PMID 23419638]; perfluorooctane-1-sulfonic acid [PMID 21964418, 31809754]; perfluorooctanoic acid [PMID 18281256, 31809754]; perhexiline [PMID 18493746]; permethrin [PMID 21784029]; phenacetin [PMID 15802386]; phenethyl isothiocyanate [PMID 15672752, 20025923, 20442190, 22664424]; phenobarbital [PMID 8849338, 9397191, 10064569, 16109766, 17962186, 18692084 and 13 more]; phenthoate [PMID 22310298]; phorbol 13-acetate 12-myristate [PMID 10620351]; phosphatidylcholine(1+) [PMID 15966743]; phosphatidylethanolamine [PMID 15966743].
CYP1A2 is affected by physcion [PMID 27633141, 33438235]; pinocembrin [PMID 29753067]; piperonyl butoxide [PMID 8722114, 9233375, 18544911, 20735435, 21784029, 30572783 and 1 more]; pirinixic acid [PMID 19710929]; poly(ethylene glycol) [PMID 22558349]; poly(styrene) [PMID 19909766]; polychlorinated dibenzodioxine [PMID 15659567, 17850846]; polychlorobiphenyl [PMID 15743714, 17051818]; polycyclic arene [PMID 15824912, 34472326]; primaquine [PMID 12451431, 12623754, 17954527, 18502397]; prochloraz [PMID 21784029, 25182419, 33150952]; profenofos [PMID 20183062, 22310298]; propachlor [PMID 10813365]; propiconazole [PMID 3190755, 15603923, 16643972, 16730040, 19010342, 19409404 and 4 more]; protopine [PMID 21419197]; pterostilbene [PMID 16684708, 30394306]; pyrrolizidine alkaloid [PMID 26100227]; quercetin [PMID 10620351, 12949046, 15916432, 16544949, 16970932, 18420780 and 7 more]; quinaldine [PMID 15916432]; quinidine [PMID 15916432, 19053182]; quinine [PMID 12451431]; quinizarin [PMID 33438235]; quinoline [PMID 15916432]; rabeprazole [PMID 12623754, 25626140]; rifampicin [PMID 15977188, 17590308, 18493746, 29162470, 30503582].
CYP1A2 is affected by ritonavir [PMID 11918509]; rofecoxib [PMID 15834531, 16934051, 18816299]; rubiadin [PMID 33438235]; safrole [PMID 15778010]; salicylamide [PMID 14729655]; senecionine [PMID 26100227]; silicon dioxide [PMID 23806026, 25351596]; skatole [PMID 28571685, 31201936]; sodium arsenite [PMID 11162773, 17451858, 20188822, 23052196, 25065748, 29301061 and 1 more]; sophoraflavanone B [PMID 15672752, 19770484]; sporidesmin A [PMID 28193462]; steviol [PMID 28887089]; stevioside [PMID 28887089]; sulfaphenazole [PMID 15916432]; sulforaphane [PMID 19202560, 19362136, 20442190]; sulindac [PMID 16531450, 17985343]; sulindac sulfide [PMID 17985343]; suramin [PMID 11124226]; tacrine [PMID 18493746]; tamarixetin [PMID 19034627]; tamoxifen [PMID 29285606]; tangeretin [PMID 17090139]; tebuconazole [PMID 25656644, 30458266, 33575850]; tegaserod [PMID 11560869]; tetracene-5,12-dione [PMID 17253728].
CYP1A2 is affected by tetraphene [PMID 9783729, 11162773, 17253728, 17825862, 21384493, 23358148]; theophylline [PMID 11465391]; thiabendazole [PMID 11124226, 15110098, 16261361, 18539377, 18570159]; thiacloprid [PMID 21784029, 32201337]; ticlopidine [PMID 10759690, 19053182]; tolcapone [PMID 18493746]; tolfenamic acid [PMID 17618427, 18816299]; tranylcypromine [PMID 15916432, 24120545]; trichostatin A [PMID 12927368, 15252868, 28357125]; triclosan [PMID 29849464]; trimethoprim [PMID 26599973]; tryptamines [PMID 26599973]; valproic acid [PMID 17381134, 29501571]; versicolorin A [PMID 32106047]; xanthohumol [PMID 22138251]; zafirlukast [PMID 9701106]; zerumbone [PMID 36122806]; zileuton [PMID 14570767]; zoledronic acid [PMID 24714768, 25596134]; zolmitriptan [PMID 18816299].
CYP1A2 is in a complex with AHR; FOS; JUN; JUND; RORA.